ARNT2
Organism: Homo sapiens
Identifier: Q9HBZ2
Protein name: Aryl hydrocarbon receptor nuclear translocator 2

Regulation collected from pathway and interaction resources:
- ATF1 (Cyclic AMP-dependent transcription factor ATF-1) activates ARNT2 [SPIKE; PMID 12527906]
- AR (Androgen receptor) regulates transcription of ARNT2 [HTRIdb; PMID 20610535]
- GATA3 (Trans-acting T-cell-specific transcription factor GATA-3) induces transcription of ARNT2 [DoRothEA-A, HTRI, HTRIdb, PAZAR, DoRothEA confidence A; PMID 19559773]
- HIF1A (Hypoxia-inducible factor 1-alpha) induces transcription of ARNT2 [TRRUST, DoRothEA confidence D; PMID 12239177]
- NR1I2 (Nuclear receptor subfamily 1 group I member 2) induces transcription of ARNT2 [HTRI, HTRIdb, DoRothEA confidence D; PMID 19129222]
- Binding partners, no direction known: EPAS1 [Lit-BM-17, Wang; PMID 20211142, 23275444]; HIF1A [HINT, HPRD, Wang; PMID 33961781, 8927054]; NPAS4 [BioGRID, HPRD; PMID 24465693, 14701734]; SIM2 [HINT, SPIKE; PMID 14701734, 27472814, 33961781, 16713569]; USP7 [HPRD, SPIKE; PMID 16713569]

Intercellular roles and location: intracellular